GRIA1 (Homo sapiens): relations recorded in PhosphoSitePlus

GRIA1 has its phosphorylation controlled by CAMK2A [PMID 8385275, 9153188, 9197267, 9405465, 15664178, 20670832 and 2 more]; PRKACA [PMID 14973229, 16330149, 18305116, 20808799, 24367106, 24431445 and 3 more]; PRKCA [PMID 14973229, 18305116, 19217381, 19503082, 20353941, 24367106 and 5 more].
GRIA1 has its state changed by CAMK2A [PMID 8385275, 9153188, 9197267, 9405465, 15664178, 18311135 and 3 more]; PRKCA [PMID 14973229, 16055064, 18305116, 19217381, 19503082, 20353941 and 6 more].